Chromatin Landscape Channels DNA Double-Strand Breaks to Distinct Repair Pathways
The Chromatin Landscape Channels DNA Double-Strand Breaks to Distinct Repair Pathways. Zulong Chen, et al. Front Cell Dev Biol. 2022;10:909696. PMC9213757, F1

Histone modifications involved in dictating the cell cycle phase specific DSB repair pathway choice. (A) Histone mark H4K20me1/2 is enriched in G1 phase of the cell cycle. 53BP1 binds to nucleosomes containing both H4K20me1/2 and H2AK15ub, mediated by RNF168 upon DSB induction, to promote DSB repair by NHEJ (B) Unmethylated H4K20me0 is enriched in S/G2 phases of the cell cycle. BRCA1-BARD1 heterodimer recognizes H4K20me0 and H2AK15ub to facilitate HR repair (right). BRCA1 mediated H2AK129ub recruits SMARCAD1 to promote DNA end resection and thus HR (left).

Candidate Homo sapiens genes, from OCR of the figure and alias matching: RIF1, L3MBTL1, RNF168, MRE11, BRCA1, BARD1, SMARCAD1
Candidate Mus musculus genes, from OCR of the figure and alias matching: H2, Rif1, L3mbtl1, Rnf168, Brca1, Bard1, Smarcad1
